OR8D2 (olfactory receptor, family 8, subfamily D, member 2)
Signalling relations curated in SPIKE. Organism: Homo sapiens.

Member of: Olfactory receptors-F8 (family)